Organism: Tropheryma whipplei (strain TW08/27) (Whipple's bacillus)

Sub-pathway: heme O from protoheme
Step 1 of 1: Protoheme IX farnesyltransferase, gene ctaB (TW432), UniProt Q83NK0, EC 2.5.1.141
  heme b + (2E,6E)-farnesyl diphosphate + H2O = Fe(II)-heme o + diphosphate [RHEA:28070]
  Location: Cell membrane; Multi-pass membrane protein
  Function: Converts heme B (protoheme IX) to heme O by substitution of the vinyl group on carbon 2 of heme B porphyrin ring with a hydroxyethyl farnesyl side group.
  Evidence for the pathway: by sequence model

Pathway: heme O biosynthesis (porphyrin-containing compound metabolism) in Tropheryma whipplei (strain TW08/27) (Whipple's bacillus).
